Curated chemical-gene interactions, Comparative Toxicogenomics Database
Organism: Caenorhabditis elegans

The compound results in increased activity of promoter:
- cep-1, cyp-35A2, elt-2, gst-1, gst-4, hsp-16.1, hsp-16.2, hsp-6, hsp-60, hsp-70, sod-1, sod-4 (PMID 22037694)

Compound: Chromium (MeSH D002857)
